Organism: Stutzerimonas stutzeri (strain A1501) (Pseudomonas stutzeri)

Member: tRNA (guanine-N(7)-)-methyltransferase, gene trmB (PST_3982), UniProt A4VRK4, EC 2.1.1.33
  guanosine(46) in tRNA + S-adenosyl-L-methionine = N(7)-methylguanosine(46) in tRNA + S-adenosyl-L-homocysteine [RHEA:42708]
  Function: Catalyzes the formation of N(7)-methylguanine at position 46 (m7G46) in tRNA.
  Evidence for the pathway: by sequence model

Pathway: N(7)-methylguanine-tRNA biosynthesis (trna modification) in Stutzerimonas stutzeri (strain A1501) (Pseudomonas stutzeri).
